RHEA:63856: fatty acid alpha-dioxygenase

Enzyme classification: EC 1.13.11.92, fatty acid alpha-dioxygenase
Equation: tetradecanoate + O2 = (2R)-2-hydroperoxytetradecanoate
Participants:
- tetradecanoate: CHEBI:30807; formula C14H27O2, charge -1; SMILES CCCCCCCCCCCCCC(=O)[O-]
- O2 [dioxygen]: CHEBI:15379; formula O2, charge 0; SMILES O=O
- (2R)-2-hydroperoxytetradecanoate: CHEBI:149617; formula C14H27O4, charge -1; SMILES CCCCCCCCCCCC[C@@H](OO)C(=O)[O-]
Reaction SMILES (left to right): CCCCCCCCCCCCCC(=O)[O-].O=O>>CCCCCCCCCCCC[C@@H](OO)C(=O)[O-]
Status: approved, chemically balanced.
Gene Ontology function: GO:0102672 fatty acid alpha-dioxygenase activity
Comment: Published in: "Enantioselective alpha-hydroperoxylation of long-chain fatty acids with crude enzyme of marine green alga Ulva pertusa." Akakabe, Y., Matsui, K., and Kajiwara, T. Tetrahedron Lett. 40(6) (1999) 1137–1140. dx.doi.org/10.1016/S0040-4039(98)02547-7
Specific form of: a 1,2-saturated fatty acid + O2 = a (2R)-2-hydroperoxy fatty acid (RHEA:63508)

Enzymes curated in Swiss-Prot (1 proteins, 1 organisms):
- Oryza sativa subsp. japonica (Rice): PIOX, Alpha-dioxygenase PIOX (Q2QRV3; physiological direction left-to-right; experimental; PMID:18596034)
